MLF1: pathway-derived functional interactions
Reactome functional interaction network. Organism: Homo sapiens.

- MLF1 is acted on by [expression control] E2F6, MAX.